Organism: Homo sapiens

Subunits:
Mediator of RNA polymerase II transcription subunit 18 (MED18, UniProt Q9BUE0). Component of the Mediator complex, a coactivator involved in the regulated transcription of nearly all RNA polymerase II-dependent genes. Mediator functions as a bridge to convey information from gene-specific regulatory proteins to the basal RNA polymerase II transcription machinery. Mediator is recruited to promoters by direct interactions with regulatory proteins and serves as a scaffold for the assembly of a functional preinitiation complex with RNA polymerase II and the general transcription factors.
Mediator of RNA polymerase II transcription subunit 20 (MED20, UniProt Q9H944). Component of the Mediator complex, a coactivator involved in the regulated transcription of nearly all RNA polymerase II-dependent genes. Mediator functions as a bridge to convey information from gene-specific regulatory proteins to the basal RNA polymerase II transcription machinery. Mediator is recruited to promoters by direct interactions with regulatory proteins and serves as a scaffold for the assembly of a functional preinitiation complex with RNA polymerase II and the general transcription factors.
Mediator of RNA polymerase II transcription subunit 29 (MED29, UniProt Q9NX70). Component of the Mediator complex, a coactivator involved in the regulated transcription of nearly all RNA polymerase II-dependent genes. Mediator functions as a bridge to convey information from gene-specific regulatory proteins to the basal RNA polymerase II transcription machinery. Mediator is recruited to promoters by direct interactions with regulatory proteins and serves as a scaffold for the assembly of a functional preinitiation complex with RNA polymerase II and the general transcription factors.

Enzyme or complex: MED18-MED20-MED29 mediator subcomplex